Opsismodysplasia
KEGG disease H01828
Category: Congenital malformation

Opsismodysplasia (OPS) is a rare, autosomal-recessive skeletal dysplasia primarily characterized by growth plate defects and delayed bone maturation. Its clinical features are rhizomelic micromelia and facial dysmorphism, including prominent brow, large fontanels, depressed nasal bridge, and small anteverted nose with long philtrum, as well as short feet and hands with sausage-like fingers. Death secondary to respiratory failure during the first few years of life was reported in the cases originally described but the outcome is now known to be highly variable with multiple long-term survivors. Typical radiographical features include short long bones with markedly delayed epiphyseal mineralization, metaphyseal cupping, short metacarpals and phalanges, and severe platyspondyly. Mutations in the gene encoding inositol polyphosphate phosphatase-like 1 (INPPL1) are found in several families with OPS. However, not all patients have INPPL1 variants suggesting that OPS exhibits genetic heterogeneity.

Genes:
* INPPL1 (inositol polyphosphate phosphatase like 1)

Networks:
* IgSF CAM signaling (nt06546)

Classification:
* Human diseases in ICD-11 classification > 20 Developmental anomalies > Multiple developmental anomalies or syndromes > LD24  Syndromes with skeletal anomalies as a major feature
* Pathway-based classification of diseases > Cellular processes > nt06546  IgSF CAM signaling

Cross-references:
* ICD-11: LD24.5Y
* MeSH: C537122
* OMIM: 258480

References:
* Fradet A and Fitzgerald J. INPPL1 gene mutations in opsismodysplasia. J Hum Genet 62:135-140 (2017) doi:10.1038/jhg.2016.119
* Iida A et al. Exome sequencing identifies a novel INPPL1 mutation in opsismodysplasia. J Hum Genet 58:391-4 (2013) doi:10.1038/jhg.2013.25
* Below JE et al. Whole-genome analysis reveals that mutations in inositol polyphosphate phosphatase-like 1 cause opsismodysplasia. Am J Hum Genet 92:137-43 (2013) doi:10.1016/j.ajhg.2012.11.011
